ELK1: innate immunity interactions
Curated in InnateDB. Organism: Homo sapiens.

- APP interacts with ELK1 (physical association). protein array, PMID 21832049
- ELK1 interacts with CDKN1A (physical association). chromatin immunoprecipitation assay, epithelial cell, cervical cancer cell line, PMID 21642427
- ELK1 interacts with ELAVL1 (physical association; ELK1 rna). anti bait coimmunoprecipitation, epithelial cell, cervical cancer cell line, PMID 19322201
- ELK1 interacts with Mapk1 (physical association). pull down, PMID 11279280; pull down, fibroblast, embryonic fibroblast cell line, PMID 8586671
- ELK1 interacts with TLR9 (physical association). electrophoretic mobility shift assay, PMID 15294971
- MAPK10 physically interacts with ELK1 (physical interaction). gst pull down, PMID 8654373; enzymatic study, PMID 8654373
- MAPK8 physically interacts with ELK1 (physical interaction). gst pull down, PMID 8654373; enzymatic study, PMID 8586671; enzymatic study, PMID 8654373; enzymatic study, PMID 8846788; two hybrid, PMID 17875713; unspecified method, PMID 9020136; unspecified method, PMID 9235954
- MAPK9 physically interacts with ELK1 (physical interaction). gst pull down, PMID 8654373; enzymatic study, PMID 8654373; two hybrid, PMID 17875713; enzymatic study, PMID 8846788; unspecified method, PMID 9155018
- Phosphorylation of ELK1 by MAPK1 (phosphorylation; ELK1 as enzyme target, MAPK1 as enzyme). protein kinase assay, PMID 16291755; protein kinase assay, PMID 15655247; protein kinase assay, Schwann cell, PMID 15967991
- Phosphorylation of ELK1 by MAPK1 (phosphorylation; MAPK1 as enzyme, ELK1 as enzyme target). protein kinase assay, PMID 16291755; protein kinase assay, PMID 15655247; protein kinase assay, Schwann cell, PMID 15967991
- Phosphorylation of ELK1 by MAPK3 (phosphorylation; MAPK3 as enzyme, ELK1 as enzyme target). protein kinase assay, PMID 16291755; protein kinase assay, Schwann cell, PMID 15967991
- Phosphorylation of ELK1 by MAPK10 (phosphorylation; MAPK10 as enzyme, ELK1 as enzyme target). in-gel kinase assay, ovary cell line, PMID 8654373
- Phosphorylation of ELK1 by MAPK9 (phosphorylation; MAPK9 as enzyme, ELK1 as enzyme target). in-gel kinase assay, epithelial cell, cervical cancer cell line, PMID 8846788; in-gel kinase assay, ovary cell line, PMID 8654373
- Phosphorylation of ELK1 by MAPK8 (phosphorylation; MAPK8 as enzyme, ELK1 as enzyme target). in-gel kinase assay, epithelial cell, cervical cancer cell line, PMID 8846788; in-gel kinase assay, ovary cell line, PMID 8654373
- SNCA interacts with ELK1 (physical association). anti bait coimmunoprecipitation, neuroblastoma cell line, PMID 11279280; affinity chromatography technology, PMID 11279280
- SNCB interacts with ELK1 (physical association). anti bait coimmunoprecipitation, neuroblastoma cell line, PMID 11279280